Reaction: O2 + D-Tryptophan <-> N-Formyl-D-kynurenine (SABIO-RK)

Aspergillus oryzae: indoleamine 2,3-dioxygenase (EC 1.13.11.52), AO090020000618 (Q2U3U2). Source: Molecular evolution and characterization of fungal indoleamine 2,3-dioxygenases (PMID 21170645).
  O2 + D-Tryptophan => N-Formyl-D-kynurenine; rate law Michaelis-Menten; recombinant; pH 6.5, 37 °C; kcat 0.365 ± 0.01167 s^-1, Km(D-Tryptophan) 0.0058 ± 0.0006 M, kcat/Km(D-Tryptophan) 63.33 M^-1 s^-1, concentration(D-Tryptophan) 0 to 0.03 M
Aspergillus oryzae: indoleamine 2,3-dioxygenase (EC 1.13.11.52), AO090003001248 (Q2UJE7). Source: Molecular evolution and characterization of fungal indoleamine 2,3-dioxygenases (PMID 21170645).
  O2 + D-Tryptophan => N-Formyl-D-kynurenine; rate law Michaelis-Menten; recombinant; pH 7.5, 37 °C; kcat 6.227 ± 0.1483 s^-1, concentration(D-Tryptophan) 0 to 0.03 M, Km(D-Tryptophan) 0.0402 ± 0.0014 M, kcat/Km(D-Tryptophan) 153.3 M^-1 s^-1
  D-Tryptophan + O2 => N-Formyl-D-kynurenine
Homo sapiens: tryptophan 2,3-dioxygenase (EC 1.13.11.11), TDO2 (P48775). Source: A kinetic, spectroscopic, and redox study of human tryptophan 2,3-dioxygenase (PMID 18370401).
  D-Tryptophan + O2 => N-Formyl-D-kynurenine; tissue liver; cofactor Heme; rate law Michaelis-Menten; recombinant; pH 8, 25 °C; concentration(D-Tryptophan) 0.05 M, kcat 0.073 s^-1
Homo sapiens: indoleamine 2,3-dioxygenase (EC 1.13.11.52).
  O2 + D-Tryptophan => N-Formyl-D-kynurenine; rate law Michaelis-Menten; recombinant; pH 6.5, 37 °C; Vmax 0.7333 ± 0.1167 s^-1, concentration(D-Tryptophan) 1e-06 to 0.045 M, Vmax/Km(D-Tryptophan) 133.3 M^-1 s^-1, Km(D-Tryptophan) 0.0052 ± 0.00021 M
Homo sapiens: indoleamine 2,3-dioxygenase (EC 1.13.11.52), IDO1 (P14902). Source: Expression and purification of recombinant human indoleamine 2, 3-dioxygenase (PMID 10833386).
  D-Tryptophan + O2 => N-Formyl-D-kynurenine; cofactor Heme; recombinant; pH 6.5, 37 °C; Vmax 2.067 mol s^-1 mol^-1, Km(D-Tryptophan) 0.005 M
Homo sapiens: indoleamine 2,3-dioxygenase (EC 1.13.11.52), IDO1 (P14902). Source: Evolution of vertebrate indoleamine 2,3-dioxygenases (PMID 18026683).
  D-Tryptophan + O2 => N-Formyl-D-kynurenine; tissue small intestine; recombinant; pH 6.5, 37 °C; concentration(D-Tryptophan) 1e-05 to 0.0001 M, kcat/Km(D-Tryptophan) 2567 M^-1 s^-1, kcat 11.76 s^-1, Km(D-Tryptophan) 0.004576 ± 0.0006972 M, concentration(unknown compound) 5e-05 to 0.0002 mg/ml
  D-Tryptophan + O2 => N-Formyl-D-kynurenine; tissue small intestine; recombinant; pH 6.5, 37 °C; kcat 8.883 s^-1, kcat/Km(D-Tryptophan) 1933 M^-1 s^-1, Km(D-Tryptophan) 0.004605 ± 0.0005449 M, concentration(unknown compound) 5e-05 to 0.0002 mg/ml, concentration(D-Tryptophan) 1e-05 to 0.0001 M
Homo sapiens: indoleamine 2,3-dioxygenase (EC 1.13.11.52), IDO1 (P14902). Source: A kinetic, spectroscopic, and redox study of human tryptophan 2,3-dioxygenase (PMID 18370401).
  O2 + D-Tryptophan => N-Formyl-D-kynurenine; cofactor Heme; rate law Michaelis-Menten; recombinant; pH 8, 25 °C; Km(D-Tryptophan) 0.00157 ± 0.0001 M, kcat 3.93 ± 0.07 s^-1
Homo sapiens: indoleamine 2,3-dioxygenase (EC 1.13.11.52), IDO1 (P14902). Source: Inhibitory substrate binding site of human indoleamine 2,3-dioxygenase (PMID 19737010).
  D-Tryptophan + O2 => N-Formyl-D-kynurenine; cofactor Heme; rate law Michaelis-Menten; recombinant; pH 7.4, 25 °C; concentration(unknown compound) 7.5e-08 to 1e-07 M, kcat 5.9 ± 0.3 s^-1, Km(D-Tryptophan) 0.0026 ± 0.0002 M
Homo sapiens: indoleamine 2,3-dioxygenase (EC 1.13.11.52), IDO1 (P14902). Source: Human indoleamine 2,3-dioxygenase-2 has substrate specificity and inhibition characteristics distinct from those of indoleamine 2,3-dioxygenase-1 (PMID 24875753).
  D-Tryptophan + O2 => N-Formyl-D-kynurenine; tissue liver; cofactor Heme; rate law Michaelis-Menten; recombinant; pH 6.5, 25 °C; kcat 2.7 ± 0.3 s^-1, Km(D-Tryptophan) 0.000296 ± 1.9e-05 M, concentration(unknown compound) 4e-07 to 3.4e-06 M
Homo sapiens: indoleamine 2,3-dioxygenase (EC 1.13.11.52), IDO1 (P14902). Source: Human indolylamine 2,3-dioxygenase. Its tissue distribution, and characterization of the placental enzyme (PMID 3877502).
  D-Tryptophan + O2 => N-Formyl-D-kynurenine; tissue placenta; cofactor Heme; rate law Michaelis-Menten; pH 7.5, 37 °C; Km(D-Tryptophan) 0.0143 M, Vmax 1.9e-05 mol s^-1 g^-1
Homo sapiens: indoleamine 2,3-dioxygenase (EC 1.13.11.52), IDO2 (Q6ZQW0). Source: Human indoleamine 2,3-dioxygenase-2 has substrate specificity and inhibition characteristics distinct from those of indoleamine 2,3-dioxygenase-1 (PMID 24875753).
  D-Tryptophan + O2 => N-Formyl-D-kynurenine; tissue liver; cofactor Heme; rate law Michaelis-Menten; recombinant; pH 7.5, 25 °C; kcat/Km(D-Tryptophan) 2.8 M^-1 s^-1, concentration(D-Tryptophan) 0.001 to 0.048 M, kcat 0.0103 ± 0.0006 s^-1, concentration(unknown compound) 4e-07 to 2e-06 M, Km(D-Tryptophan) 0.003609 ± 0.000675 M
Mus musculus: tryptophan 2,3-dioxygenase (EC 1.13.11.11), CAT (P00432), Tdo2 (P48776). Source: Stereospecificity of hepatic L-tryptophan 2,3-dioxygenase (PMID 6783035).
  O2 + D-Tryptophan => N-Formyl-D-kynurenine; tissue liver; activated by Methylene blue, Catalase, L-Ascorbate; cofactor Heme; rate law Activation; pH 7.3, 25 °C; concentration(D-Tryptophan) 0.005 M, concentration(Methylene blue) 0 to 1e-05 M, Activation constant(Catalase) 5e-08 M, Activation constant(Methylene blue) 8e-07 M, concentration(L-Ascorbate) 0 to 0.005 M, concentration(Catalase) 0 to 1e-06 M, concentration(unknown compound) 0.00182 mg/ml, Activation constant(L-Ascorbate) 0.0004 M
Mus musculus: tryptophan 2,3-dioxygenase (EC 1.13.11.11), Tdo2 (P48776). Source: Stereospecificity of hepatic L-tryptophan 2,3-dioxygenase (PMID 6783035).
  O2 + D-Tryptophan => N-Formyl-D-kynurenine; tissue liver; inhibited by L-Tryptophan; cofactor Heme; rate law Competitive inhibition; pH 7.3, 25 °C; Km(D-Tryptophan) 0.00096 M, Ki(L-Tryptophan) 0.0002 M, concentration(L-Tryptophan) 0 to 0.0003 M, concentration(D-Tryptophan) 0 to 0.002 M
  O2 + D-Tryptophan => N-Formyl-D-kynurenine; tissue liver; inhibited by Indole-3-acrylic acid; cofactor Heme; rate law Competitive inhibition; pH 7.3, 25 °C; Ki(Indole-3-acrylic acid) 6.8e-06 M, concentration(D-Tryptophan) 0.005 M
  D-Tryptophan + O2 => N-Formyl-D-kynurenine; tissue liver; activated by L-Ascorbate; cofactor Heme; rate law Activation; pH 7.3, 25 °C; Activation constant(L-Ascorbate) 2.5e-05 M, concentration(D-Tryptophan) 0.005 M, concentration(L-Ascorbate) 0 to 0.001 M, concentration(unknown compound) 0.00182 mg/ml
Mus musculus: indoleamine 2,3-dioxygenase (EC 1.13.11.52).
  D-Tryptophan + O2 => N-Formyl-D-kynurenine; rate law Michaelis-Menten; recombinant; pH 6.5, 37 °C; Km(D-Tryptophan) 0.0073 ± 0.0006 M, Vmax/Km(D-Tryptophan) 100 M^-1 s^-1, concentration(D-Tryptophan) 1e-06 to 0.045 M, Vmax 0.7333 ± 0.03333 s^-1
Mus musculus: indoleamine 2,3-dioxygenase (EC 1.13.11.52), Ido1 (P28776). Source: Evolution of vertebrate indoleamine 2,3-dioxygenases (PMID 18026683).
  O2 + D-Tryptophan => N-Formyl-D-kynurenine; tissue liver; recombinant; pH 6.5, 37 °C; Km(D-Tryptophan) 0.00287 ± 0.0005114 M, kcat/Km(D-Tryptophan) 4750 M^-1 s^-1, kcat 13.65 s^-1, concentration(D-Tryptophan) 1e-05 to 0.0001 M, concentration(unknown compound) 5e-05 to 0.0002 mg/ml
Oryctolagus cuniculus: indoleamine 2,3-dioxygenase (EC 1.13.11.52). Source: Indoleamine 2,3-dioxygenase. Purification and some properties (PMID 26687).
  O2 + D-Tryptophan => N-Formyl-D-kynurenine; tissue small intestine; pH 7.8, 24 °C; Km(D-Tryptophan) 0.0004 M, concentration(unknown compound) 0.026 to 0.39 mg/ml, Vmax 1.183 mol s^-1 mol^-1
Oryctolagus cuniculus: indoleamine 2,3-dioxygenase (EC 1.13.11.52), G1SJI2. Source: Studies on indoleamine 2,3-dioxygenase. I. Superoxide anion as substrate (PMID 238993).
  D-Tryptophan + O2 => N-Formyl-D-kynurenine; tissue small intestine; inhibited by Tiron; cofactor L-Ascorbate, Methylene blue, Heme
Oryctolagus cuniculus: indoleamine 2,3-dioxygenase (EC 1.13.11.52), G1SJI2. Source: Tryptophan pyrrolase of rabbit intestine. D- and L-tryptophan-cleaving enzyme or enzymes (PMID 6065097).
  D-Tryptophan + O2 => N-Formyl-D-kynurenine; tissue small intestine; cofactor Heme, L-Ascorbate, Methylene blue; rate law Michaelis-Menten; pH 7.5, 37 °C; concentration(D-Tryptophan) 0 to 0.006 M, concentration(Methylene blue) 5e-05 M, concentration(L-Ascorbate) 0.01 M, Km(D-Tryptophan) 0.0003 M
  O2 + D-Tryptophan => N-Formyl-D-kynurenine; tissue small intestine; cofactor Methylene blue, L-Ascorbate, Heme; pH 7.5, 37 °C; concentration(D-Tryptophan) 0.003 M, Km(Methylene blue) 2e-06 M, concentration(Methylene blue) 0 to 2e-05 M, concentration(L-Ascorbate) 0.01 M
  D-Tryptophan + O2 => N-Formyl-D-kynurenine; tissue small intestine; cofactor Methylene blue, L-Ascorbate, Heme; pH 7.5, 37 °C; Km(L-Ascorbate) 0.0002 M, concentration(D-Tryptophan) 0.003 M, concentration(L-Ascorbate) 0 to 0.01 M, concentration(Methylene blue) 5e-05 M
Oryctolagus cuniculus: indoleamine 2,3-dioxygenase (EC 1.13.11.52), G1SJI2, SOD1 (P00442). Source: Studies on indoleamine 2,3-dioxygenase. I. Superoxide anion as substrate (PMID 238993).
  D-Tryptophan + O2 => N-Formyl-D-kynurenine; tissue small intestine; inhibited by Superoxide dismutase; cofactor Heme, L-Ascorbate, Methylene blue
Oryctolagus cuniculus: indoleamine 2,3-dioxygenase (EC 1.13.11.52), SOD1 (P00442), G1SJI2. Source: Studies on indoleamine 2,3-dioxygenase. I. Superoxide anion as substrate (PMID 238993).
  D-Tryptophan + O2 => N-Formyl-D-kynurenine; tissue small intestine; inhibited by Superoxide dismutase; cofactor Methylene blue, Heme, L-Ascorbate
Saccharomyces cerevisiae: indoleamine 2,3-dioxygenase (EC 1.13.11.52), BNA2 (P47125). Source: Molecular evolution and characterization of fungal indoleamine 2,3-dioxygenases (PMID 21170645).
  O2 + D-Tryptophan => N-Formyl-D-kynurenine; rate law Michaelis-Menten; recombinant; pH 6.5, 37 °C; concentration(D-Tryptophan) 0 to 0.03 M, kcat/Km(D-Tryptophan) 1400 M^-1 s^-1, Km(D-Tryptophan) 0.0092 ± 0.0006 M, kcat 1.683 ± 0.04167 s^-1